Possible mechanistic links between the activation of the PKR-eIF2A branch of the ISR and hippocampal/cortical plasticity under physiological and age-related neurodegenerative conditions
The Potential Role of Protein Kinase R as a Regulator of Age-Related Neurodegeneration. Nicolás W. Martinez, et al. Front Aging Neurosci. 2021;13:638208. PMC8113420, F1

Possible mechanistic links between the activation of the PKR-eIF2α branch of the ISR and hippocampal/cortical plasticity under physiological and age-related neurodegenerative conditions. The diagram represents the potential role of the double-stranded RNA protein kinase [protein kinase R (PKR)] in synaptic transmission efficiency under physiological conditions (left side) and age-related neurodegenerative conditions (right side). PKR-activating stimuli induce a significant increase in the phosphorylation (P) of the alpha subunit eukaryotic initiation factor 2 (eIF2α) in a dsRNA-dependent manner or via its endogenous activator RAX/PACT. This pathway activation promotes the inhibition of mRNA translation and ATF4 dependent gene reprogramming of several cellular functions. Altogether, PKR-eIF2α ISR branch activation may lead to cell adaptation or cell death. PKR-eIF2α ISR branch loss of function (LOF) under physiological conditions (left side) significantly modifies cortical and hippocampal receptor-mediated synaptic transmission. Consequently, long-term potentiation (LTP) and long-term depression (LTD) are also affected. Under age-related neurodegenerative conditions (right side), common stimuli could participate in the activation of PKR-eIF2α ISR branch activation in Huntington’s diseases (HD), Parkinson’s disease (PD), and Alzheimer’s disease (AD). Under this activation, ATF4 translocates to the nucleus and mediates degenerative reprogrammation. On the other hand, the eIF2α phosphorylation decreases mRNA translation. This decrease in translation induces modifications in the hippocampal and cortex LTP and LTD through an unknown mechanism.

Possible Homo sapiens genes, matched automatically to the figure's text: RAX, EIF2A, ATF4
